# Lysyl oxidase homolog 3 (gene LOXL3, UniProt P58215, HMDBP08251, locus 2p13); also called Lysyl oxidase-like protein 3

Organism: Homo sapiens
EC: 1.4.3.-, 1.4.3.13
Location: Secreted; extracellular space (Potential)
General function: Involved in copper ion binding
Domains: Lysyl_oxidase (PF01186), SRCR; (PF00530)

## Associated metabolites
Copper; Elastin

## Gene Ontology
Component: cell part; membrane
Function: cation binding; copper ion binding; oxidoreductase activity, acting on the ch-nh2 group of donors, oxygen as acceptor; oxidoreductase activity, acting on the ch-nh2 group of donors; scavenger receptor activity; transmembrane receptor activity; receptor activity; oxidoreductase activity; signal transducer activity; molecular transducer activity; ion binding; transition metal ion binding; metal ion binding; catalytic activity; binding
Process: metabolic process; oxidation reduction

## References
PMID 11284725, PMID 11386757, PMID 11334717